Ozone (part 26 of 32)
Mus musculus, Comparative Toxicogenomics Database, MeSH D010126

- [SFTPA2 protein co-treated with Ozone] results in increased expression of STAT3 mRNA (PMID 29202868)
- [SFTPA2 protein co-treated with Ozone] results in increased expression of TNF protein (PMID 29202868)
- Rosiglitazone inhibits the reaction [Ozone results in decreased expression of SFTPB protein] (PMID 37202362)
- [Air Pollutants results in increased abundance of [Ozone co-treated with Soot]] which results in increased expression of SFTPC mRNA (PMID 34911549)
- [Air Pollutants results in increased abundance of Ozone] which results in increased expression of SFTPC mRNA (PMID 34911549)
- SFTPC gene mutant form affects the susceptibility to Ozone (PMID 35866636)
- [Air Pollutants results in increased abundance of [Ozone co-treated with Soot]] which results in increased expression of SFTPD mRNA (PMID 34911549)
- Ozone affects the folding of and results in increased secretion of SFTPD protein modified form (PMID 39798125)
- [Ozone co-treated with Lipopolysaccharides] results in increased secretion of SFTPD protein (PMID 38749002)
- [SFTPD protein results in decreased susceptibility to Ozone] which affects the secretion of TNF protein (PMID 36376488)
- [Air Pollutants results in increased abundance of [Ozone co-treated with Soot]] which results in decreased expression of SGIP1 mRNA (PMID 34911549)
- [Air Pollutants results in increased abundance of Ozone] which results in decreased expression of SGIP1 mRNA (PMID 34911549)
- [Air Pollutants results in increased abundance of [Ozone co-treated with Soot]] which results in decreased expression of SGMS1 mRNA (PMID 34911549)
- [Air Pollutants results in increased abundance of [Ozone co-treated with Soot]] which results in increased expression of SGO1 mRNA (PMID 34911549)
- [Air Pollutants results in increased abundance of Ozone] which results in increased expression of SGO1 mRNA (PMID 34911549)
- [Air Pollutants results in increased abundance of [Ozone co-treated with Soot]] which results in increased expression of SGO2A mRNA (PMID 34911549)
- [Air Pollutants results in increased abundance of Ozone] which results in increased expression of SGO2A mRNA (PMID 34911549)
- [Air Pollutants results in increased abundance of Ozone] which results in increased expression of SGPP2 mRNA (PMID 34911549)
- [Air Pollutants results in increased abundance of [Ozone co-treated with Soot]] which results in decreased expression of SGTB mRNA (PMID 34911549)
- [Air Pollutants results in increased abundance of [Ozone co-treated with Soot]] which results in decreased expression of SH2B3 mRNA (PMID 34911549)
- [Air Pollutants results in increased abundance of Ozone] which results in increased expression of SH2D1A mRNA (PMID 27106289)
- [Air Pollutants results in increased abundance of [Ozone co-treated with Soot]] which results in increased expression of SH2D1B1 mRNA (PMID 34911549)
- [Air Pollutants results in increased abundance of Ozone] which results in increased expression of SH2D1B1 mRNA (PMID 34911549)
- [Air Pollutants results in increased abundance of [Ozone co-treated with Soot]] which results in decreased expression of SH2D2A mRNA (PMID 34911549)
- [Air Pollutants results in increased abundance of [Ozone co-treated with Soot]] which results in decreased expression of SH2D3C mRNA (PMID 34911549)
- [Air Pollutants results in increased abundance of Ozone] which results in decreased expression of SH2D3C mRNA (PMID 34911549)
- [Air Pollutants results in increased abundance of [Ozone co-treated with Soot]] which results in increased expression of SH2D4A mRNA (PMID 34911549)
- [Air Pollutants results in increased abundance of Ozone] which results in increased expression of SH2D4A mRNA (PMID 34911549)
- [Air Pollutants results in increased abundance of [Ozone co-treated with Soot]] which results in decreased expression of SH3BP5 mRNA (PMID 34911549)
- [Air Pollutants results in increased abundance of Ozone] which results in decreased expression of SH3BP5 mRNA (PMID 34911549)
- [Air Pollutants results in increased abundance of [Ozone co-treated with Soot]] which results in increased expression of SH3D21 mRNA (PMID 34911549)
- [Air Pollutants results in increased abundance of Ozone] which results in increased expression of SH3D21 mRNA (PMID 34911549)
- [Air Pollutants results in increased abundance of [Ozone co-treated with Soot]] which results in decreased expression of SH3PXD2A mRNA (PMID 34911549)
- [Air Pollutants results in increased abundance of [Ozone co-treated with Soot]] which results in decreased expression of SH3RF3 mRNA (PMID 34911549)
- [Air Pollutants results in increased abundance of [Ozone co-treated with Soot]] which results in decreased expression of SHANK3 mRNA (PMID 34911549)
- [Air Pollutants results in increased abundance of [Ozone co-treated with Soot]] which results in increased expression of SHC4 mRNA (PMID 34911549)
- [Air Pollutants results in increased abundance of [Ozone co-treated with Soot]] which results in increased expression of SHCBP1 mRNA (PMID 34911549)
- [Air Pollutants results in increased abundance of Ozone] which results in increased expression of SHCBP1 mRNA (PMID 27106289, 34911549)
- TTPA protein affects the reaction [Ozone results in increased expression of SHCBP1 mRNA] (PMID 19555225)
- [Air Pollutants results in increased abundance of [Ozone co-treated with Soot]] which results in decreased expression of SHE mRNA (PMID 34911549)
- [Air Pollutants results in increased abundance of [Ozone co-treated with Soot]] which results in decreased expression of SHFL mRNA (PMID 34911549)
- [Air Pollutants results in increased abundance of [Ozone co-treated with Soot]] which results in increased expression of SHH mRNA (PMID 34911549)
- [Air Pollutants results in increased abundance of [Ozone co-treated with Soot]] which results in decreased expression of SHISA2 mRNA (PMID 34911549)
- [Air Pollutants results in increased abundance of Ozone] which results in decreased expression of SHISA2 mRNA (PMID 27106289)
- [Air Pollutants results in increased abundance of [Ozone co-treated with Soot]] which results in increased expression of SHISA4 mRNA (PMID 34911549)
- [Air Pollutants results in increased abundance of Ozone] which results in increased expression of SHISA4 mRNA (PMID 34911549)
- [Air Pollutants results in increased abundance of [Ozone co-treated with Soot]] which results in increased expression of SHISA8 mRNA (PMID 34911549)
- [Air Pollutants results in increased abundance of Ozone] which results in increased expression of SHISA8 mRNA (PMID 34911549)
- [Air Pollutants results in increased abundance of [Ozone co-treated with Soot]] which results in increased expression of SHMT1 mRNA (PMID 34911549)
- [Air Pollutants results in increased abundance of Ozone] which results in increased expression of SHMT1 mRNA (PMID 34911549)
- [Air Pollutants results in increased abundance of [Ozone co-treated with Soot]] which results in increased expression of SHQ1 mRNA (PMID 34911549)
- [Air Pollutants results in increased abundance of [Ozone co-treated with Soot]] which results in increased expression of SIGLEC1 mRNA (PMID 34911549)
- [Air Pollutants results in increased abundance of Ozone] which results in increased expression of SIGLEC1 mRNA (PMID 34911549)
- [Air Pollutants results in increased abundance of [Ozone co-treated with Soot]] which results in decreased expression of SIGLECF mRNA (PMID 34911549)
- [Air Pollutants results in increased abundance of [Ozone co-treated with Soot]] which results in decreased expression of SIGLECG mRNA (PMID 34911549)
- [Air Pollutants results in increased abundance of [Ozone co-treated with Soot]] which results in decreased expression of SIGLECH mRNA (PMID 34911549)
- [Air Pollutants results in increased abundance of Ozone] which results in decreased expression of SIGLECH mRNA (PMID 34911549)
- [Air Pollutants results in increased abundance of [Ozone co-treated with Soot]] which results in decreased expression of SIPA1 mRNA (PMID 34911549)
- [Air Pollutants results in increased abundance of [Ozone co-treated with Soot]] which results in decreased expression of SIPA1L1 mRNA (PMID 34911549)
- [Air Pollutants results in increased abundance of Ozone] which results in decreased expression of SIPA1L1 mRNA (PMID 34911549)
- [Air Pollutants results in increased abundance of [Ozone co-treated with Soot]] which results in increased expression of SIPA1L2 mRNA (PMID 34911549)
- [Air Pollutants results in increased abundance of Ozone] which affects the expression of SIPA1L2 mRNA (PMID 34911549)
- [Air Pollutants results in increased abundance of [Ozone co-treated with Soot]] which results in increased expression of SIRPB1C mRNA (PMID 34911549)
- [Air Pollutants results in increased abundance of Ozone] which results in increased expression of SIRPB1C mRNA (PMID 34911549)
- [Air Pollutants results in increased abundance of Ozone] which results in decreased expression of SIS mRNA (PMID 27106289)
- [Air Pollutants results in increased abundance of [Ozone co-treated with Soot]] which results in increased expression of SIVA1 mRNA (PMID 34911549)
- [Air Pollutants results in increased abundance of Ozone] which results in decreased expression of SIX3 mRNA (PMID 27106289)
- [Air Pollutants results in increased abundance of Ozone] which results in increased expression of SKA1 mRNA (PMID 27106289)
- [Air Pollutants results in increased abundance of [Ozone co-treated with Soot]] which results in increased expression of SKA2 mRNA (PMID 34911549)
- [Air Pollutants results in increased abundance of [Ozone co-treated with Soot]] which results in increased expression of SKA3 mRNA (PMID 34911549)
- [Air Pollutants results in increased abundance of Ozone] which results in increased expression of SKA3 mRNA (PMID 34911549)
- [Air Pollutants results in increased abundance of [Ozone co-treated with Soot]] which results in decreased expression of SKAP1 mRNA (PMID 34911549)
- [Air Pollutants results in increased abundance of [Ozone co-treated with Soot]] which results in decreased expression of SKIC3 mRNA (PMID 34911549)
- [Air Pollutants results in increased abundance of [Ozone co-treated with Soot]] which results in decreased expression of SKINT3 mRNA (PMID 34911549)
- [Air Pollutants results in increased abundance of [Ozone co-treated with Soot]] which results in increased expression of SKP2 mRNA (PMID 34911549)
- [Air Pollutants results in increased abundance of Ozone] which results in increased expression of SKP2 mRNA (PMID 34911549)
- [Air Pollutants results in increased abundance of [Ozone co-treated with Soot]] which results in decreased expression of SLAMF7 mRNA (PMID 34911549)
- [Air Pollutants results in increased abundance of [Ozone co-treated with Soot]] which results in increased expression of SLBP mRNA (PMID 34911549)
- [Air Pollutants results in increased abundance of [Ozone co-treated with Soot]] which results in decreased expression of SLC10A6 mRNA (PMID 34911549)
- [Air Pollutants results in increased abundance of Ozone] which results in decreased expression of SLC10A6 mRNA (PMID 34911549)
- [Air Pollutants results in increased abundance of Ozone] which results in increased expression of SLC11A2 mRNA (PMID 34911549)
- SLC11A2 protein inhibits the reaction [Ozone results in increased abundance of Aldehydes] (PMID 16905637)
- [Air Pollutants results in increased abundance of [Ozone co-treated with Soot]] which results in decreased expression of SLC13A3 mRNA (PMID 34911549)
- [Air Pollutants results in increased abundance of Ozone] which results in decreased expression of SLC13A3 mRNA (PMID 34911549)
- [Air Pollutants results in increased abundance of [Ozone co-treated with Soot]] which results in decreased expression of SLC13A4 mRNA (PMID 34911549)
- [Air Pollutants results in increased abundance of Ozone] which results in decreased expression of SLC13A4 mRNA (PMID 27106289, 34911549)
- [Air Pollutants results in increased abundance of Ozone] which results in decreased expression of SLC16A11 mRNA (PMID 34911549)
- [Air Pollutants results in increased abundance of [Ozone co-treated with Soot]] which results in increased expression of SLC16A12 mRNA (PMID 34911549)
- [Air Pollutants results in increased abundance of Ozone] which results in increased expression of SLC16A12 mRNA (PMID 34911549)
- [Air Pollutants results in increased abundance of [Ozone co-treated with Soot]] which results in decreased expression of SLC16A9 mRNA (PMID 34911549)
- [Air Pollutants results in increased abundance of Ozone] which results in decreased expression of SLC16A9 mRNA (PMID 34911549)
- [Air Pollutants results in increased abundance of [Ozone co-treated with Soot]] which results in increased expression of SLC17A8 mRNA (PMID 34911549)
- [Air Pollutants results in increased abundance of Ozone] which results in increased expression of SLC19A2 mRNA (PMID 34911549)
- [Air Pollutants results in increased abundance of [Ozone co-treated with Soot]] which results in decreased expression of SLC19A3 mRNA (PMID 34911549)
- [Air Pollutants results in increased abundance of Ozone] which results in decreased expression of SLC19A3 mRNA (PMID 34911549)
- [Air Pollutants results in increased abundance of [Ozone co-treated with Soot]] which results in decreased expression of SLC1A3 mRNA (PMID 34911549)
- [Air Pollutants results in increased abundance of Ozone] which results in decreased expression of SLC1A5 mRNA (PMID 34911549)
- [Air Pollutants results in increased abundance of [Ozone co-treated with Soot]] which results in decreased expression of SLC22A14 mRNA (PMID 34911549)
- [Air Pollutants results in increased abundance of Ozone] which results in decreased expression of SLC22A14 mRNA (PMID 34911549)
- [Air Pollutants results in increased abundance of [Ozone co-treated with Soot]] which results in decreased expression of SLC22A3 mRNA (PMID 34911549)
- [Air Pollutants results in increased abundance of Ozone] which results in increased expression of SLC23A3 mRNA (PMID 27106289)
- [Air Pollutants results in increased abundance of Ozone] which results in increased expression of SLC24A2 mRNA (PMID 27106289)
- [Air Pollutants results in increased abundance of [Ozone co-treated with Soot]] which results in increased expression of SLC25A13 mRNA (PMID 34911549)
- [Air Pollutants results in increased abundance of Ozone] which results in increased expression of SLC25A13 mRNA (PMID 34911549)
- [Air Pollutants results in increased abundance of Ozone] which results in decreased expression of SLC25A27 mRNA (PMID 27106289)
- [Air Pollutants results in increased abundance of Ozone] which results in decreased expression of SLC25A28 mRNA (PMID 34911549)
- [Air Pollutants results in increased abundance of [Ozone co-treated with Soot]] which results in decreased expression of SLC25A29 mRNA (PMID 34911549)
- [Air Pollutants results in increased abundance of Ozone] which results in decreased expression of SLC25A29 mRNA (PMID 34911549)
- [Air Pollutants results in increased abundance of [Ozone co-treated with Soot]] which results in decreased expression of SLC25A37 mRNA (PMID 34911549)
- [Air Pollutants results in increased abundance of Ozone] which results in decreased expression of SLC25A37 mRNA (PMID 34911549)
- [Air Pollutants results in increased abundance of [Ozone co-treated with Soot]] which results in decreased expression of SLC25A42 mRNA (PMID 34911549)
- [Air Pollutants results in increased abundance of Ozone] which results in decreased expression of SLC25A42 mRNA (PMID 34911549)
- [Air Pollutants results in increased abundance of Ozone] which results in decreased expression of SLC26A10 mRNA (PMID 27106289)
- [Air Pollutants results in increased abundance of [Ozone co-treated with Soot]] which results in increased expression of SLC26A4 mRNA (PMID 34911549)
- [Air Pollutants results in increased abundance of Ozone] which results in increased expression of SLC26A4 mRNA (PMID 27106289, 34911549)
- TTPA protein affects the reaction [Ozone results in increased expression of SLC26A4 mRNA] (PMID 19555225)
- [Air Pollutants results in increased abundance of [Ozone co-treated with Soot]] which results in decreased expression of SLC27A3 mRNA (PMID 34911549)
- [Air Pollutants results in increased abundance of [Ozone co-treated with Soot]] which results in decreased expression of SLC28A2 mRNA (PMID 34911549)
- [Air Pollutants results in increased abundance of Ozone] which results in decreased expression of SLC28A2 mRNA (PMID 34911549)
- [Air Pollutants results in increased abundance of [Ozone co-treated with Soot]] which results in decreased expression of SLC29A1 mRNA (PMID 34911549)
- [Air Pollutants results in increased abundance of [Ozone co-treated with Soot]] which results in decreased expression of SLC2A9 mRNA (PMID 34911549)
- [Air Pollutants results in increased abundance of Ozone] which results in increased expression of SLC30A2 mRNA (PMID 34911549)
- [Air Pollutants results in increased abundance of Ozone] which results in increased expression of SLC35B4 mRNA (PMID 34911549)
- [Air Pollutants results in increased abundance of Ozone] which results in decreased expression of SLC35D3 mRNA (PMID 27106289)
- [Air Pollutants results in increased abundance of Ozone] which results in decreased expression of SLC35F3 mRNA (PMID 27106289)
- [Air Pollutants results in increased abundance of Ozone] which results in decreased expression of SLC35F4 mRNA (PMID 27106289)
- [Air Pollutants results in increased abundance of Ozone] which results in increased expression of SLC35G1 mRNA (PMID 34911549)
- [Air Pollutants results in increased abundance of [Ozone co-treated with Soot]] which results in decreased expression of SLC36A2 mRNA (PMID 34911549)
- [Air Pollutants results in increased abundance of Ozone] which results in decreased expression of SLC36A2 mRNA (PMID 34911549)
- [Air Pollutants results in increased abundance of Ozone] which results in decreased expression of SLC38A3 mRNA (PMID 27106289)
- [Air Pollutants results in increased abundance of [Ozone co-treated with Soot]] which results in decreased expression of SLC38A5 mRNA (PMID 34911549)
- [Air Pollutants results in increased abundance of Ozone] which results in increased expression of SLC39A10 mRNA (PMID 34911549)
- [Air Pollutants results in increased abundance of [Ozone co-treated with Soot]] which results in increased expression of SLC39A11 mRNA (PMID 34911549)
- [Air Pollutants results in increased abundance of Ozone] which results in increased expression of SLC39A11 mRNA (PMID 34911549)
- [Air Pollutants results in increased abundance of Ozone] which results in increased expression of SLC39A14 mRNA (PMID 34911549)
- [Air Pollutants results in increased abundance of [Ozone co-treated with Soot]] which results in increased expression of SLC39A2 mRNA (PMID 34911549)
- [Air Pollutants results in increased abundance of Ozone] which results in increased expression of SLC39A2 mRNA (PMID 34911549)
- [Air Pollutants results in increased abundance of Ozone] which results in increased expression of SLC41A2 mRNA (PMID 34911549)
- [Air Pollutants results in increased abundance of Ozone] which results in decreased expression of SLC43A1 mRNA (PMID 34911549)
- [Air Pollutants results in increased abundance of [Ozone co-treated with Soot]] which results in decreased expression of SLC43A3 mRNA (PMID 34911549)
- [Air Pollutants results in increased abundance of Ozone] which results in decreased expression of SLC43A3 mRNA (PMID 34911549)
- [Air Pollutants results in increased abundance of Ozone] which results in increased expression of SLC44A2 mRNA (PMID 34911549)
- [Air Pollutants results in increased abundance of Ozone] which results in decreased expression of SLC45A2 mRNA (PMID 27106289)
- [Air Pollutants results in increased abundance of [Ozone co-treated with Soot]] which results in increased expression of SLC47A2 mRNA (PMID 34911549)
- [Air Pollutants results in increased abundance of [Ozone co-treated with Soot]] which results in decreased expression of SLC4A1 mRNA (PMID 34911549)
- [Air Pollutants results in increased abundance of Ozone] which results in decreased expression of SLC4A1 mRNA (PMID 34911549)
- [Air Pollutants results in increased abundance of [Ozone co-treated with Soot]] which results in decreased expression of SLC4A5 mRNA (PMID 34911549)
- [Air Pollutants results in increased abundance of Ozone] which results in decreased expression of SLC50A1 mRNA (PMID 34911549)
- [Air Pollutants results in increased abundance of [Ozone co-treated with Soot]] which results in increased expression of SLC5A1 mRNA (PMID 34911549)
- [Air Pollutants results in increased abundance of Ozone] which results in increased expression of SLC5A1 mRNA (PMID 34911549)
- [Air Pollutants results in increased abundance of [Ozone co-treated with Soot]] which results in decreased expression of SLC5A12 mRNA (PMID 34911549)
- [Air Pollutants results in increased abundance of Ozone] which results in decreased expression of SLC5A12 mRNA (PMID 27106289)
- [Air Pollutants results in increased abundance of Ozone] which results in decreased expression of SLC5A4B mRNA (PMID 27106289)
- [Air Pollutants results in increased abundance of [Ozone co-treated with Soot]] which results in increased expression of SLC6A14 mRNA (PMID 34911549)
- [Air Pollutants results in increased abundance of Ozone] which results in increased expression of SLC6A14 mRNA (PMID 34911549)
- [Air Pollutants results in increased abundance of Ozone] which results in increased expression of SLC6A15 mRNA (PMID 34911549)
- [Air Pollutants results in increased abundance of Ozone] which results in decreased expression of SLC6A18 mRNA (PMID 27106289)
- [Air Pollutants results in increased abundance of [Ozone co-treated with Soot]] which results in decreased expression of SLC6A2 mRNA (PMID 34911549)
- [Air Pollutants results in increased abundance of Ozone] which results in decreased expression of SLC6A2 mRNA (PMID 34911549)
- [Air Pollutants results in increased abundance of [Ozone co-treated with Soot]] which results in decreased expression of SLC6A20A mRNA (PMID 34911549)
- [Air Pollutants results in increased abundance of [Ozone co-treated with Soot]] which results in decreased expression of SLC6A9 mRNA (PMID 34911549)
- [Air Pollutants results in increased abundance of Ozone] which results in decreased expression of SLC6A9 mRNA (PMID 34911549)
- [Air Pollutants results in increased abundance of [Ozone co-treated with Soot]] which results in decreased expression of SLC7A10 mRNA (PMID 34911549)
- [Air Pollutants results in increased abundance of Ozone] which results in decreased expression of SLC7A10 mRNA (PMID 34911549)
- [Air Pollutants results in increased abundance of Ozone] which results in increased expression of SLC7A11 mRNA (PMID 27106289)
- [Air Pollutants results in increased abundance of [Ozone co-treated with Soot]] which results in increased expression of SLC7A14 mRNA (PMID 34911549)
- [Air Pollutants results in increased abundance of [Ozone co-treated with Soot]] which results in increased expression of SLC7A5 mRNA (PMID 34911549)
- [Air Pollutants results in increased abundance of Ozone] which results in increased expression of SLC7A5 mRNA (PMID 34911549)
- [Air Pollutants results in increased abundance of [Ozone co-treated with Soot]] which results in increased expression of SLC7A6 mRNA (PMID 34911549)
- [Air Pollutants results in increased abundance of Ozone] which results in increased expression of SLC7A6 mRNA (PMID 34911549)
- [Air Pollutants results in increased abundance of Ozone] which results in increased expression of SLC9A6 mRNA (PMID 34911549)
- [Air Pollutants results in increased abundance of Ozone] which results in increased expression of SLC9A9 mRNA (PMID 27106289)
- [Air Pollutants results in increased abundance of [Ozone co-treated with Soot]] which results in increased expression of SLCO1A5 mRNA (PMID 34911549)
- [Air Pollutants results in increased abundance of Ozone] which results in increased expression of SLCO1A5 mRNA (PMID 34911549)
- [Air Pollutants results in increased abundance of [Ozone co-treated with Soot]] which results in decreased expression of SLCO2B1 mRNA (PMID 34911549)
- [Air Pollutants results in increased abundance of Ozone] which results in increased expression of SLCO4C1 mRNA (PMID 34911549)
- [Air Pollutants results in increased abundance of [Ozone co-treated with Soot]] which results in decreased expression of SLCO5A1 mRNA (PMID 34911549)
- [Air Pollutants results in increased abundance of [Ozone co-treated with Soot]] which results in increased expression of SLF1 mRNA (PMID 34911549)
- [Air Pollutants results in increased abundance of Ozone] which results in increased expression of SLF1 mRNA (PMID 34911549)
- [Air Pollutants results in increased abundance of [Ozone co-treated with Soot]] which results in decreased expression of SLFN1 mRNA (PMID 34911549)
- [Air Pollutants results in increased abundance of [Ozone co-treated with Soot]] which results in decreased expression of SLFN2 mRNA (PMID 34911549)
- [Air Pollutants results in increased abundance of Ozone] which results in decreased expression of SLFN2 mRNA (PMID 34911549)
- [Air Pollutants results in increased abundance of [Ozone co-treated with Soot]] which results in decreased expression of SLFN4 mRNA (PMID 34911549)
- [Air Pollutants results in increased abundance of Ozone] which results in decreased expression of SLFN4 mRNA (PMID 34911549)
- [Air Pollutants results in increased abundance of [Ozone co-treated with Soot]] which results in decreased expression of SLFN5 mRNA (PMID 34911549)
- [Air Pollutants results in increased abundance of Ozone] which results in decreased expression of SLFN5 mRNA (PMID 34911549)
- [Air Pollutants results in increased abundance of [Ozone co-treated with Soot]] which results in decreased expression of SLFN8 mRNA (PMID 34911549)
- [Air Pollutants results in increased abundance of Ozone] which results in decreased expression of SLFN8 mRNA (PMID 34911549)
- [Air Pollutants results in increased abundance of [Ozone co-treated with Soot]] which results in increased expression of SLFN9 mRNA (PMID 34911549)
- [Air Pollutants results in increased abundance of Ozone] which results in increased expression of SLFN9 mRNA (PMID 34911549)
- [Air Pollutants results in increased abundance of [Ozone co-treated with Soot]] which results in increased expression of SLIRP mRNA (PMID 34911549)
- [Air Pollutants results in increased abundance of [Ozone co-treated with Soot]] which results in decreased expression of SLIT3 mRNA (PMID 34911549)
- [Air Pollutants results in increased abundance of Ozone] which results in decreased expression of SLN mRNA (PMID 34911549)
- [Air Pollutants results in increased abundance of [Ozone co-treated with Soot]] which results in increased expression of SLPI mRNA (PMID 34911549)
- [Air Pollutants results in increased abundance of Ozone] which results in decreased expression of SLURP1 mRNA (PMID 27106289)
- [Air Pollutants results in increased abundance of [Ozone co-treated with Soot]] which results in increased expression of SLX4IP mRNA (PMID 34911549)
- [Air Pollutants results in increased abundance of Ozone] which results in increased expression of SLX4IP mRNA (PMID 34911549)
- [Air Pollutants results in increased abundance of Ozone] which results in increased expression of SMAD5 mRNA (PMID 27106289)
- [Air Pollutants results in increased abundance of [Ozone co-treated with Soot]] which results in decreased expression of SMAD6 mRNA (PMID 34911549)
- [Air Pollutants results in increased abundance of Ozone] which results in decreased expression of SMAD6 mRNA (PMID 34911549)
- [Air Pollutants results in increased abundance of [Ozone co-treated with Soot]] which results in decreased expression of SMAD7 mRNA (PMID 34911549)
- [Air Pollutants results in increased abundance of [Ozone co-treated with Soot]] which results in decreased expression of SMAD9 mRNA (PMID 34911549)
- [Air Pollutants results in increased abundance of Ozone] which results in decreased expression of SMAGP mRNA (PMID 34911549)
- [Air Pollutants results in increased abundance of Ozone] which results in decreased expression of SMARCA2 mRNA (PMID 27106289)
- [Air Pollutants results in increased abundance of [Ozone co-treated with Soot]] which results in increased expression of SMBD1 mRNA (PMID 34911549)
- [Air Pollutants results in increased abundance of Ozone] which results in increased expression of SMBD1 mRNA (PMID 34911549)
- [Air Pollutants results in increased abundance of [Ozone co-treated with Soot]] which results in increased expression of SMC2 mRNA (PMID 34911549)
- [Air Pollutants results in increased abundance of Ozone] which results in increased expression of SMC2 mRNA (PMID 34911549)
- [Air Pollutants results in increased abundance of [Ozone co-treated with Soot]] which results in increased expression of SMC4 mRNA (PMID 34911549)
- [Air Pollutants results in increased abundance of Ozone] which results in increased expression of SMG6 mRNA (PMID 27106289)
- [Air Pollutants results in increased abundance of [Ozone co-treated with Soot]] which results in decreased expression of SMG7 mRNA (PMID 34911549)
- [Air Pollutants results in increased abundance of [Ozone co-treated with Soot]] which affects the expression of SMIM24 mRNA (PMID 34911549)
- [Air Pollutants results in increased abundance of Ozone] which results in decreased expression of SMIM26 mRNA (PMID 34911549)
- [Air Pollutants results in increased abundance of [Ozone co-treated with Soot]] which results in increased expression of SMIM33 mRNA (PMID 34911549)
- [Air Pollutants results in increased abundance of Ozone] which results in decreased expression of SMIM5 mRNA (PMID 34911549)
- [Air Pollutants results in increased abundance of [Ozone co-treated with Soot]] which results in increased expression of SMIM8 mRNA (PMID 34911549)
